Organism: Homo sapiens
EC: 2.4.3.3

Reactions:
Cytidine 5'-monophosphate-N-acetylneuraminic acid + glycano-(1->3)-(N-acetyl-alpha-D-galactosaminyl)-glycoprotein = Cytidine monophosphate + glycano-((2->6)-alpha-N-acetylneuraminyl)-(N-acetyl-D-galactosaminyl)-glycoprotein (experimental data)
CMP-N-acetylneuraminate + Tn antigen = CMP+Sialyl-Tn antigen (experimental data; R05911)
CMP-N-acetylneuraminate+ = CMP+ (experimental data; R05914)

Pathways:
Mucin type O-glycan biosynthesis (map00512); protein glycosylation

Associated metabolites:
Cytidine 5'-monophosphate-N-acetylneuraminic acid; Cytidine monophosphate

Gene Ontology:
Biological process: oligosaccharide biosynthetic process; protein glycosylation
Cellular component: integral to Golgi membrane
Molecular function: alpha-N-acetylgalactosaminide alpha-2,6-sialyltransferase activity; sialyltransferase activity

Protein: Alpha-N-acetylgalactosaminide alpha-2,6-sialyltransferase 1 (gene ST6GALNAC1, UniProt Q9NSC7, HMDBP11953, locus 17q25.1); also called GalNAc alpha-2,6-sialyltransferase I, ST6GalNAc I, Sialyltransferase 7A, ST6GalNAcI, SIAT7-A